Wortmannin
Mytilus galloprovincialis, Comparative Toxicogenomics Database, MeSH D000077191

Interactions in context:
- Wortmannin inhibits the reaction [Cadmium Chloride results in increased expression of CAT mRNA] (PMID 24316436)
- Wortmannin inhibits the reaction [Estradiol results in increased expression of CAT mRNA] (PMID 24316436)
- Wortmannin inhibits the reaction [Cadmium Chloride results in increased expression of GSTP1 mRNA] (PMID 24316436)

Effects on cell and tissue processes:
- Wortmannin inhibits the reaction [Cadmium Chloride results in increased cellular lipid catabolic process], in Hemocytes (PMID 24316436)
- Wortmannin inhibits the reaction [Estradiol results in increased cellular lipid catabolic process], in Hemocytes (PMID 24316436)
- Wortmannin inhibits the reaction [Cadmium Chloride results in increased cellular response to DNA damage stimulus], in Hemocytes (PMID 24316436)
- Wortmannin inhibits the reaction [Estradiol results in increased cellular response to DNA damage stimulus], in Hemocytes (PMID 24316436)
- Wortmannin inhibits the reaction [bisphenol A results in increased positive regulation of sequestering of triglyceride], in Hepatopancreas, Cells, Cultured (PMID 27626137)
- Wortmannin inhibits the reaction [perfluorooctane sulfonic acid results in increased positive regulation of sequestering of triglyceride], in Hepatopancreas, Cells, Cultured (PMID 27626137)
- Wortmannin inhibits the reaction [Cadmium Chloride results in increased reactive oxygen species metabolic process], in Hemocytes (PMID 24316436)
- Wortmannin inhibits the reaction [Estradiol results in increased reactive oxygen species metabolic process], in Hemocytes (PMID 24316436)
- Wortmannin inhibits the reaction [Cadmium Chloride results in increased superoxide anion generation], in Hemocytes (PMID 24316436)
- Wortmannin inhibits the reaction [Estradiol results in increased superoxide anion generation], in Hemocytes (PMID 24316436)
